cinnamaldehyde
Apolygus lucorum, Comparative Toxicogenomics Database, MeSH C012843

Cinnamaldehyde results in increased activity of protein alternative form:
- TRPA1 (PMID 27038267)
